Cntn5
Organism: Mus musculus
Protein name: Contactin-5

Receptors in cell-cell communication lists:
1. Ptprg (Receptor-type tyrosine-protein phosphatase gamma): listed by ConnectomeDB2025; PMID 20133774